# Methane oxidation, methanotroph, methane => formaldehyde
KEGG module M00174
Class: Pathway modules > Energy metabolism > Methane metabolism

Reaction steps
Step 1: Methane => Methanol. Methane + Oxygen + NADH + H+ <=> Methanol + NAD+ + H2O (R01142, EC 1.14.13.25); catalysed by methane monooxygenase component A alpha chain (mmoX, K16157), methane monooxygenase component A beta chain (mmoY, K16158), methane monooxygenase component A gamma chain (mmoZ, K16159), methane monooxygenase regulatory protein B (mmoB, K16160), methane monooxygenase component C (mmoC, K16161), methane monooxygenase component D (mmoD, K16162). Alternatively: Methane + Hydroquinone + Oxygen <=> Methanol + Quinone + H2O (R09518, EC 1.14.18.3); catalysed by methane monooxygenase subunit A (pmoA, K10944), methane/ammonia monooxygenase subunit B (pmoB-amoB, K10945), methane/ammonia monooxygenase subunit C (pmoC-amoC, K10946).
Step 2: Methanol => Formaldehyde. Methanol + 2 Ferricytochrome cL <=> Formaldehyde + 2 Ferrocytochrome cL + 2 H+ (R01146, EC 1.1.2.10, 1.1.2.7); catalysed by methanol dehydrogenase (cytochrome c) subunit 1 (mdh1, mxaF, K14028), methanol dehydrogenase (cytochrome c) subunit 2 (mdh2, mxaI, K14029), lanthanide-dependent methanol dehydrogenase (xoxF, K23995).

Required orthologs, block by block
Step 1: [complex of methane monooxygenase subunit A (pmoA, K10944) + methane/ammonia monooxygenase subunit B (pmoB-amoB, K10945) + methane/ammonia monooxygenase subunit C (pmoC-amoC, K10946)] or [complex of methane monooxygenase component A alpha chain (mmoX, K16157) + methane monooxygenase component A beta chain (mmoY, K16158) + methane monooxygenase component A gamma chain (mmoZ, K16159) + methane monooxygenase regulatory protein B (mmoB, K16160) + methane monooxygenase component C (mmoC, K16161) + methane monooxygenase component D (mmoD, K16162)]
Step 2: [complex of methanol dehydrogenase (cytochrome c) subunit 1 (mdh1, mxaF, K14028) + optionally methanol dehydrogenase (cytochrome c) subunit 2 (mdh2, mxaI, K14029)] or lanthanide-dependent methanol dehydrogenase (xoxF, K23995)

Logical definition
((K10944+K10945+K10946),(K16157+K16158+K16159+K16160+K16161+K16162)) ((K14028-K14029),K23995)

Pathways
  Methane metabolism (map00680)
  Metabolic pathways (map01100)
  Microbial metabolism in diverse environments (map01120)
  Carbon metabolism (map01200)
  Degradation of aromatic compounds (map01220)

References
  Zahn JA et al. Membrane-associated quinoprotein formaldehyde dehydrogenase from Methylococcus capsulatus Bath. J Bacteriol 183:6832-40 (2001) doi:10.1128/JB.183.23.6832-6840.2001
  Murrell JC et al. Molecular biology and regulation of methane monooxygenase. Arch Microbiol 173:325-32 (2000) doi:10.1007/s002030000158
